A biochemical reaction

[Equation]
4-Hydroxybenzoate <=> Phenol + CO2

[Compounds]
- CO2 (C00011, CO2)
- Phenol (C00146, C6H6O)
- 4-Hydroxybenzoate (C00156, C7H6O3)

[Substrate-product pairs]
- Phenol / 4-Hydroxybenzoate (RC00391)

[Pathways]
- Aminobenzoate degradation (map00627)
- Microbial metabolism in diverse environments (map01120)
- Degradation of aromatic compounds (map01220)

The reaction described above: 4-hydroxybenzoate carboxy-lyase (phenol-forming)
KEGG reaction R01238

[Enzymes]
- 4-hydroxybenzoate decarboxylase (EC 4.1.1.61)

[Orthologs]
- vanillate/4-hydroxybenzoate decarboxylase subunit C (bsdC, K01612)
- flavin prenyltransferase (ubiX, bsdB, K03186): budding yeast PAD1; E. coli ubiX
- 4-hydroxybenzoate decarboxylase subunit C (bsdC, K16239)
- vanillate/4-hydroxybenzoate decarboxylase subunit D (bsdD, K21759)

[Cross-references]
- RHEA: 10879
